RPL7A: innate immunity interactions
Curated in InnateDB. Organism: Homo sapiens.

Complex of 5 interactors (physical association). anti bait coimmunoprecipitation, epithelial cell, cervical cancer cell line, PMID 19417104
EED interacts with RPL7A (physical association). anti bait coimmunoprecipitation, epithelial cell, prostate gland, PMID 24457600; affinity chromatography technology, PMID 24457600
RNF2 interacts with RPL7A (physical association). anti bait coimmunoprecipitation, epithelial cell, prostate gland, PMID 24457600; affinity chromatography technology, PMID 24457600